Lesiczka2024 - Genome-scale metabolic model of Rickettsia helvetica (BioModels MODEL2404170002): Benzoate degradation
Organism: Rickettsia helvetica
8 reactions and 4 genes.
The model assigns no subsystems; reactions are grouped by the KEGG pathway of their KEGG reaction, so a group may be only a fragment of its pathway.

1. 3 hydroxyacyl CoA dehydratase  3 hydroxybutanoyl CoA, EC 4.2.1.150, 4.2.1.17, 4.2.1.55
   S 3 Hydroxybutyryl CoA <-> Crotonoyl-CoA + H2O  (cytosol)

2. Protocatechuate 3 4 dioxygenase, EC 1.13.11.3
   3,4-Dihydroxybenzoate + O2 -> Cis,cis-Butadiene-1,2,4-tricarboxylate + 2 H+  (cytosol)
   Genes: Ir9_Rh_01166

3. 3 carboxy cis cis muconate cycloisomerase, EC 5.5.1.2
   Cis,cis-Butadiene-1,2,4-tricarboxylate + H+ -> 4-Carboxymuconolactone  (cytosol)

4. 4 carboxymuconolactone decarboxylase, EC 4.1.1.44
   4-Carboxymuconolactone + H+ -> 5-Oxo-4,5-dihydrofuran-2-acetate + CO2  (cytosol)

5. 3-oxoadipate enol-lactone hydrolase, EC 3.1.1.24
   5-Oxo-4,5-dihydrofuran-2-acetate + H2O -> 3-Oxoadipate + H+  (cytosol)

6. 3-oxoadipate CoA-transferase, EC 2.8.3.6
   3-Oxoadipate + Succinyl-CoA -> 3-Oxoadipyl-CoA + Succinate  (cytosol)
   Genes: Ir9_Rh_01597

7. 3-oxoadipyl-CoA thiolase, EC 2.3.1.16, 2.3.1.174
   CoA + 3-Oxoadipyl-CoA -> Acetyl-CoA + Succinyl-CoA  (cytosol)
   Genes: Ir9_Rh_00257

8. Acetyl-CoA C-acetyltransferase, EC 2.3.1.9
   2 Acetyl-CoA <-> Acetoacetyl-CoA + CoA  (cytosol)
   Genes: Ir9_Rh_00257 or Ir9_Rh_00258

Genes: Ir9_Rh_01597, Ir9_Rh_00257, Ir9_Rh_00258, Ir9_Rh_01166